MNXR205214: reaction in the MetaNetX namespace

Reaction: GDP (MNXM1103285) + Type IIH glycolipid ((Gal)2 (Glc)1 (GlcNAc)1 (LFuc)1 (Cer)1) (MNXM1563782) = GDP-L-fucose (MNXM1364175) + Paragloboside (MNXM1563818)
Not balanced or not checked.

The same reaction in each source database:
- VMH HMR_0883: GDP-L-fucose(2-) + Paragloboside => GDP + Type IIH glycolipid ((Gal)2 (Glc)1 (GlcNAc)1 (LFuc)1 (Cer)1)
